Tri-n-butyltin degradation pathway (EAWAG Biocatalysis/Biodegradation Database)

This pathway was completed by Jingfeng Feng, University of Minnesota.
Tri-n-butyltin (TBT) is used as an antifouling agent in ship bottom paints. The pollution caused by TBT is widespread in coastal areas. At concentrations of 1 µg/L or less, TBT can be toxic to many marine organisms, including algae. Some types of microalgae can tolerate a TBT concentration of 25 µg/L and degrade TBT to dibutyltin (DBT), butyltin (MBT) and inorganic tin.
This pathway focuses on the microalgal biodegradation of TBT. The steps labeled as A, B, C are possibly catalyzed by enzyme action. beta-Hydroxylation is predominant during the degradation of TBT, however other types of hydroxylation are possible (Lee RF, Valkirs AO, Seligman PF Importance of Microalgae in the Biodegradation of Tributyltin in Estuarine Waters Environ Sci Technol 23: 1515-1518, 1989).
Organisms known to start this pathway: Diatoms bacillariophyta; Dinoflagellates pyrrhophyta.

Reactions in order from the starting compound:
1. TBT dioxygenase (EC 1.14.-.-): Tri-n-butyltin (TBT) (CCCC[Sn+](CCCC)CCCC) + O2 + 2H+ + 2e- => beta-Hydroxybutyldibutyltin (CCCC[Sn+](CCCC)CC(O)CC) + H2O; reference: Lee, R.F., Valkirs, A.O., & Seligman, P.F. (1989). Importance of Microalgae in the Biodegradation of Tributyltin in Estuarine Waters. Environ Sci Technol, 23, 1515-1518.
2. no enzyme named: beta-Hydroxybutyldibutyltin (CCCC[Sn+](CCCC)CC(O)CC) + 1/2O2 + H+ => Dibutyltin (DBT) (CCCC[Sn++]CCCC) + Methyl ethyl ketone (CCC(C)=O) + H2O; reference: Lee, R.F., Valkirs, A.O., & Seligman, P.F. (1989). Importance of Microalgae in the Biodegradation of Tributyltin in Estuarine Waters. Environ Sci Technol, 23, 1515-1518.
3. DBT dioxygenase (EC 1.14.-.-): Dibutyltin (DBT) (CCCC[Sn++]CCCC) + O2 + 2H+ + 2e- => beta-Hydroxybutylbutyltin (CCCC[Sn++]CC(O)CC) + H2O; reference: Lee, R.F., Valkirs, A.O., & Seligman, P.F. (1989). Importance of Microalgae in the Biodegradation of Tributyltin in Estuarine Waters. Environ Sci Technol, 23, 1515-1518.
4. no enzyme named: beta-Hydroxybutylbutyltin (CCCC[Sn++]CC(O)CC) + 1/2O2 + H+ => Methyl ethyl ketone (CCC(C)=O) + Butyltin (MBT) (CCCC[Sn+3]) + H2O; reference: Lee, R.F., Valkirs, A.O., & Seligman, P.F. (1989). Importance of Microalgae in the Biodegradation of Tributyltin in Estuarine Waters. Environ Sci Technol, 23, 1515-1518.
5. MBT dioxygenase (EC 1.14.-.-): Butyltin (MBT) (CCCC[Sn+3]) + O2 + 2H+ + 2e- => alpha-Hydroxybutyltin (CCCC(O)[SnH3]) + H2O; reference: Lee, R.F., Valkirs, A.O., & Seligman, P.F. (1989). Importance of Microalgae in the Biodegradation of Tributyltin in Estuarine Waters. Environ Sci Technol, 23, 1515-1518.
6. no enzyme named: alpha-Hydroxybutyltin (CCCC(O)[SnH3]) + 1/2O2 + H+ => Methyl ethyl ketone (CCC(C)=O) + Tin ([Sn]) + H2O; reference: Lee, R.F., Valkirs, A.O., & Seligman, P.F. (1989). Importance of Microalgae in the Biodegradation of Tributyltin in Estuarine Waters. Environ Sci Technol, 23, 1515-1518.

Text map:
              Tri-n-butyltin
                  (TBT)
         Diatoms bacillariophyta
       Dinoflagellates pyrrhophyta
                    |
                    | TBT dioxygenase
                    |
                    v
           beta-Hydroxybutyl-
                dibutyltin
                    |
                    | A
                    |
                    v                                       to the
               Dibutyltin  +  Methyl ethyl ketone ------> MEK Pathway
                  (DBT)             (MEK)
                    |
                    | DBT dioxygenase
                    |
                    v
            beta-Hydroxybutyl-
                 butyltin
                    |
                    | B
                    |
                    v                                       to the
                 Butyltin  +  Methyl ethyl ketone ------> MEK Pathway
                  (MBT)             (MEK)
                    |
                    | MBT dioxygenase
                    |
                    v
           alpha-Hydroxybutyltin
                    |
                    | C
                    |
                    v                                    to the
                   Tin  +  Methyl ethyl ketone ------> MEK Pathway
                                 (MEK)